Organism: Saccharomyces cerevisiae S288C
Source: Saccharomyces Genome Database

Activated targets (2):
- SPS100 (YHR139C), Sps100p: Northern assay, cellular response to salt stress
- GRE1 (YPL223C), Gre1p: Northern assay, cellular response to salt stress

Repressed targets (1):
- ENA1 (YDR040C), Na(+)/Li(+)-exporting P-type ATPase ENA1

Regulator: SKO1
Regulator gene: YNL167C, Sko1p
